fluazifop-butyl
Homo sapiens, Comparative Toxicogenomics Database, MeSH C050585

Fluazifop-butyl results in increased activity of protein:
- ESR1 (PMID 15064155)
- NR1I3 (PMID 28927721)
